[2Fe-2S]-ferredoxin:NAD+ oxidoreductase
KEGG reaction R05875

[Equation]
2 Reduced [2Fe-2S] ferredoxin + NAD+ + H+ <=> 2 Oxidized [2Fe-2S] ferredoxin + NADH

[Compounds]
- NAD+ (C00003, C21H28N7O14P2)
- NADH (C00004, C21H29N7O14P2)
- H+ (C00080, H)
- Reduced [2Fe-2S] ferredoxin (C22150)
- Oxidized [2Fe-2S] ferredoxin (C22151)

[Substrate-product pairs]
- NAD+ / NADH (RC00001)

[Enzymes]
- ferredoxin---NAD+ reductase (EC 1.18.1.3)
- ferredoxin---NAD(P)+ reductase (naphthalene dioxygenase ferredoxin-specific) (EC 1.18.1.7)

[Cross-references]
- RHEA: 16524
